Organism: Halalkalibacterium halodurans (strain ATCC BAA-125 / DSM 18197 / FERM 7344 / JCM 9153 / C-125) (Bacillus halodurans)

Member: Endo-1,4-beta-xylanase A, gene xynA (BH2120), UniProt P07528, EC 3.2.1.8
  Endohydrolysis of (1->4)-beta-D-xylosidic linkages in xylans.
  Location: Secreted

Pathway: xylan degradation (glycan degradation) in Halalkalibacterium halodurans (strain ATCC BAA-125 / DSM 18197 / FERM 7344 / JCM 9153 / C-125) (Bacillus halodurans).
